Pathway figure: Hypoglycemia Impairs the Heat Shock Protein Response: A Risk for Heat Shock in Cattle?
Paper: Hypoglycemia Impairs the Heat Shock Protein Response: A Risk for Heat Shock in Cattle?. Samuel A. Atkin, et al. Front Vet Sci. 2022;9:822310. PMC8866688, F1
Automatic matches of the figure's words to Homo sapiens gene names (unchecked): HSPB1, MAPKAPK5, DNAJB1, UBE2G2, STIP1, STUB1

Caption: Schematic figure showing an overview of interactions between proteins involved in HSP and associated stress-response pathways likely involved in cattle heat stress. These interactions decide the fate of the downstream signaling pathway. The HSPs and associated proteins interact with the cell surface receptors and/or with each other in response to different stimuli, including accumulated unfolded/misfolded proteins, hormones and cellular/environmental stress (including cattle heat stress) and regulate different molecules affecting a spectrum of biological functions such as apoptosis, autophagy, cell migration and alterations in the immune response. Schematic created using Biorender (https://Biorender.com).
